2-deoxy-D-ribose 1-phosphate degradation in Mesorhizobium japonicum (strain LMG 29417 / CECT 9101 / MAFF 303099) (Mesorhizobium loti (strain MAFF 303099))

Class: Carbohydrate degradation

Sub-pathway: D-glyceraldehyde 3-phosphate and acetaldehyde from 2-deoxy-alpha-D-ribose 1-phosphate
Step 1 of 2: Phosphopentomutase, gene deoB (mll5587), UniProt Q98BG5, EC 5.4.2.7
  2-deoxy-alpha-D-ribose 1-phosphate = 2-deoxy-D-ribose 5-phosphate [RHEA:27658]
  alpha-D-ribose 1-phosphate = D-ribose 5-phosphate [RHEA:18793]
  Cofactors: Mn(2+)
  Location: Cytoplasm
  Function: Isomerase that catalyzes the conversion of deoxy-ribose 1-phosphate (dRib-1-P) and ribose 1-phosphate (Rib-1-P) to deoxy-ribose 5-phosphate (dRib-5-P) and ribose 5-phosphate (Rib-5-P), respectively.
  Evidence for the pathway: by sequence model
